(E)-4-hydroxynon-2-enal + glutathione = 3-(glutathion-S-yl)-4-hydroxynonanal
Rhea reaction RHEA:85343

Left side:
- (E)-4-hydroxynon-2-enal: CHEBI:58968; formula C9H16O2, charge 0; SMILES CCCCCC(O)/C=C/C=O
- glutathione [glutathionate(1−)]: CHEBI:57925; formula C10H16N3O6S, charge -1; SMILES [NH3+][C@@H](CCC(=O)N[C@@H](CS)C(=O)NCC(=O)[O-])C(=O)[O-]
Right side:
- 3-(glutathion-S-yl)-4-hydroxynonanal [3-(glutathion-S-yl)-4-hydroxynonanal(1−)]: CHEBI:234318; formula C19H32N3O8S, charge -1; SMILES CCCCCC(O)C(CC=O)SC[C@H](NC(=O)CC[C@H]([NH3+])C(=O)[O-])C(=O)NCC(=O)[O-]
Reaction SMILES (left to right): [H]C(=O)/C=C/C(O)CCCCC.[NH3+][C@@H](CCC(=O)N[C@@H](CS)C(=O)NCC(=O)[O-])C(=O)[O-]>>[H]C(=O)CC(SC[C@H](NC(=O)CC[C@H]([NH3+])C(=O)[O-])C(=O)NCC(=O)[O-])C(O)CCCCC
Status: approved, chemically balanced.
Cross-references: MetaCyc RXN-13673

Enzymes curated in Swiss-Prot (33 proteins, 15 organisms):
- Homo sapiens (Human): GSTA4, Glutathione S-transferase A4 (O15217; physiological direction left-to-right and right-to-left; experimental; PMID:10329152, PMID:20085333, PMID:9461507, PMID:36830698); GSTA1, Glutathione S-transferase A1 (P08263; physiological direction left-to-right; experimental; PMID:10395737); GSTA2, Glutathione S-transferase A2 (P09210; physiological direction left-to-right; experimental; PMID:10395737); GSTP1, Glutathione S-transferase P (P09211; physiological direction left-to-right; experimental; PMID:38016474); GSTA3, Glutathione S-transferase A3 (Q16772; physiological direction left-to-right; by similarity); GSTA5, Glutathione S-transferase A5 (Q7RTV2; physiological direction left-to-right; experimental; PMID:19664689)
- Mus musculus (Mouse): Gsta2, Glutathione S-transferase A2 (P10648; physiological direction left-to-right; by similarity); Gsta1, Glutathione S-transferase A1 (P13745; physiological direction left-to-right; by similarity); Gstp1, Glutathione S-transferase P 1 (P19157; physiological direction left-to-right; by similarity); Gsta4, Glutathione S-transferase A4 (P24472; physiological direction left-to-right and right-to-left; experimental; PMID:10508391); Gsta3, Glutathione S-transferase A3 (P30115; physiological direction left-to-right; by similarity)
- Rattus norvegicus (Rat): Gsta1, Glutathione S-transferase alpha-1 (P00502; physiological direction left-to-right; by similarity); Gsta2, Glutathione S-transferase alpha-2 (P04903; physiological direction left-to-right; by similarity); Gsta3, Glutathione S-transferase alpha-3 (P04904; physiological direction left-to-right; experimental; PMID:9679543); Gstp1, Glutathione S-transferase P (P04906; physiological direction left-to-right; by similarity); Gsta4, Glutathione S-transferase alpha-4 (P14942; physiological direction left-to-right and right-to-left; by similarity); Gsta5, Glutathione S-transferase alpha-5 (P46418; physiological direction left-to-right; experimental; PMID:9679543)
- Antechinus stuartii (Brown marsupial mouse): Glutathione S-transferase (P80894; physiological direction left-to-right; by similarity)
- Bos taurus (Bovine): GSTA2, Glutathione S-transferase A2 (O18879; physiological direction left-to-right; by similarity); GSTP1, Glutathione S-transferase P (P28801; physiological direction left-to-right; by similarity); GSTA1, Glutathione S-transferase A1 (Q28035; physiological direction left-to-right; by similarity); GSTA4, Glutathione S-transferase A4 (Q5E9G0; physiological direction left-to-right and right-to-left; by similarity)
- Capra hircus (Goat): GSTP1, Glutathione S-transferase P (Q9TTY8; physiological direction left-to-right; by similarity)
- Cavia porcellus (Guinea pig): Glutathione S-transferase A (P81706; physiological direction left-to-right; by similarity)
- Cricetulus longicaudatus (Long-tailed dwarf hamster): GSTP1, Glutathione S-transferase P (P46424; physiological direction left-to-right; by similarity)
- Gallus gallus (Chicken): Glutathione S-transferase (Q08392; physiological direction left-to-right; by similarity)
- Macaca mulatta (Rhesus macaque): GSTP1, Glutathione S-transferase P (Q28514; physiological direction left-to-right; by similarity)
- Mesocricetus auratus (Golden hamster): GSTP1, Glutathione S-transferase P (Q60550; physiological direction left-to-right; by similarity)
- Nothocricetulus migratorius (Gray dwarf hamster) (Cricetulus migratorius): GSTP1, Glutathione S-transferase P (P47954; physiological direction left-to-right; by similarity)
- Oryctolagus cuniculus (Rabbit): Glutathione S-transferase alpha I (Q08863; physiological direction left-to-right; by similarity)
- Pongo abelii (Sumatran orangutan) (Pongo pygmaeus abelii): GSTP1, Glutathione S-transferase P (Q5R8R5; physiological direction left-to-right; by similarity)
- Sus scrofa (Pig): Glutathione S-transferase alpha M14 (P51781; physiological direction left-to-right; by similarity); GSTP1, Glutathione S-transferase P (P80031; physiological direction left-to-right; by similarity)

Literature: PMID:38016474
